EC 2.6.1.114: 8-demethyl-8-aminoriboflavin-5'-phosphate synthase (BRENDA)
Synonyms: 8-amino-flavin synthase, 8-demethyl-8-aminoriboflavin-5’-phosphate synthase, AFP synthase, BN159_7989, rosB
MetaCyc pathways: roseoflavin biosynthesis

Schwarz, J.; Konjik, V.; Jankowitsch, F.; Sandhoff, R.; Mack, M. Identification of the key enzyme of roseoflavin biosynthesis (2016), Angew. Chem. Int. Ed. Engl., 55, 6103-6106 .
Organisms: Streptomyces davaonensis
Natural substrates and products: 8-demethyl-8-formylriboflavin 5'-phosphate + H2O + acceptor -> 8-carboxy-8-demethylriboflavin 5'-phosphate + reduced acceptor; FMN + O2 -> 8-demethyl-8-formylriboflavin 5'-phosphate + H2O; L-glutamate + 8-carboxy-8-demethylriboflavin 5'-phosphate + H2O + acceptor -> 2-oxoglutarate + 8-amino-8-demethylriboflavin 5'-phosphate + CO2 + reduced acceptor; L-glutamate + FMN + O2 + H2O + acceptor -> 2-oxoglutarate + 8-amino-8-demethylriboflavin 5'-phosphate + CO2 + reduced acceptor
Substrates and products: 8-demethyl-8-formylriboflavin 5'-phosphate + H2O + acceptor -> 8-carboxy-8-demethylriboflavin 5'-phosphate + reduced acceptor; FMN + O2 -> 8-demethyl-8-formylriboflavin 5'-phosphate + H2O; L-glutamate + 8-carboxy-8-demethylriboflavin 5'-phosphate + H2O + acceptor -> 2-oxoglutarate + 8-amino-8-demethylriboflavin 5'-phosphate + CO2 + reduced acceptor; L-glutamate + FMN + O2 + H2O + acceptor -> 2-oxoglutarate + 8-amino-8-demethylriboflavin 5'-phosphate + CO2 + reduced acceptor
Names used: BN159_7989; rosB

Konjik, V.; Bruenle, S.; Demmer, U.; Vanselow, A.; Sandhoff, R.; Ermler, U.; Mack, M. The crystal structure of RosB insights into the reaction mechanism of the first member of a family of flavodoxin-like enzymes (2017), Angew. Chem. Int. Ed. Engl., 56, 1146-1151 .
Organisms: Streptomyces davaonensis
Natural substrates and products: 8-demethyl-8-formylriboflavin 5'-phosphate + H2O + acceptor -> 8-carboxy-8-demethylriboflavin 5'-phosphate + reduced acceptor; FMN + O2 -> 8-demethyl-8-formylriboflavin 5'-phosphate + H2O; L-glutamate + 8-carboxy-8-demethylriboflavin 5'-phosphate + H2O + acceptor -> 2-oxoglutarate + 8-amino-8-demethylriboflavin 5'-phosphate + CO2 + reduced acceptor; L-glutamate + FMN + O2 + H2O + acceptor -> 2-oxoglutarate + 8-amino-8-demethylriboflavin 5'-phosphate + CO2 + reduced acceptor
Subunits: homotetramer (4 * 29000, SDS-PAGE)
Cloning: expressed in Escherichia coli BL21(DE3) cells
Names used: 8-demethyl-8-aminoriboflavin-5-phosphate synthase; AFP synthase; rosB

Jhulki, I.; Chanani, P.; Abdelwahed, S.; Begley, T. A remarkable oxidative cascade that replaces the riboflavin C8 methyl with an amino group during roseoflavin biosynthesis (2016), J. Am. Chem. Soc., 138, 8324-8327 .
Organisms: Streptomyces davaonensis
Protein: rosB (K4REZ6)
Natural substrates and products: 8-demethyl-8-formylriboflavin 5'-phosphate + H2O + acceptor -> 8-carboxy-8-demethylriboflavin 5'-phosphate + reduced acceptor; FMN + O2 -> 8-demethyl-8-formylriboflavin 5'-phosphate + H2O; L-glutamate + 8-carboxy-8-demethylriboflavin 5'-phosphate + H2O + acceptor -> 2-oxoglutarate + 8-amino-8-demethylriboflavin 5'-phosphate + CO2 + reduced acceptor; L-glutamate + FMN + O2 + H2O + acceptor -> 2-oxoglutarate + 8-amino-8-demethylriboflavin 5'-phosphate + CO2 + reduced acceptor
Subunits: x * 29000, SDS-PAGE
Cloning: expressed in Escherichia coli BL21(DE3) cells
Purification: Ni-NTA column chromatography
Names used: 8-amino-flavin synthase; BN159_7989; rosB